Pathway figure: LMP-1 rescues Smads from Smurf1-mediated proteosomal degradation
Paper: BMP and Beyond: A 25-Year Historical Review of Translational Spine Research at Emory University. Steven Presciutti, et al. Spine Surg Relat Res. 2018;2(1):1-10. PMC6698547, Figure 2
Candidate Homo sapiens genes, from OCR of the figure and alias matching: SMURF1, SMAD5, SMAD1

Caption: LMP-1 rescues Smads from Smurf1-mediated proteosomal degradation. LMP-1 regulates cellular responsiveness to BMP. Upon binding of BMP ligand to its specific cell surface receptor, intracellular signaling proteins Smad1/5 are phosphorylated. The activated Smad1/5 associates with Smad4. The oligomerized Smad complex then enters the nucleus to induce BMP-responsive genes in concert with other transcription factors. LMP-1 competitively binds to Smurf1 and rescues Smads1/5 from being targeted for Smurf1-dependent ubiquitin-mediated proteasomal degradation. Consequently, the rescued Smads1/5 leads to potentiation of the BMP pathway by enhancing the expression of BMP-induced genes such as alkaline phosphatase and osteocalcin. (Reproduced with permission from Okada M, et al. Development and optimization of a cell-based assay for the selection of synthetic compounds that potentiate bone morphogenetic protein-2 activity. Cell Biochem Funct. 2009; 27 (8): 526-34.)
